Enzyme: sucrose 6F-alpha-galactosyltransferase
EC 2.4.1.167
Class: Transferases > Glycosyltransferases > Hexosyltransferases
Systematic name: UDP-alpha-D-galactose:sucrose 6F-alpha-D-galactosyltransferase
Also called: uridine diphosphogalactose-sucrose 6F-alpha-galactosyltransferase; UDPgalactose:sucrose 6fru-alpha-galactosyltransferase; sucrose 6F-alpha-galactotransferase; UDP-galactose:sucrose 6F-alpha-D-galactosyltransferase

Reaction
* UDP-alpha-D-galactose + sucrose = UDP + 6F-alpha-D-galactosylsucrose

Reactions in KEGG
* Sucrose + UDP-D-galactose <=> Planteose + UDP (R06130)
* UDP-alpha-D-galactose + Sucrose <=> UDP + 6F-alpha-D-Galactosylsucrose (R00809)

Substrates
* UDP-alpha-D-galactose; sucrose

Products
* UDP; 6F-alpha-D-galactosylsucrose

Comment
* The enzyme is involved in the synthesis of the trisaccharide planteose and higher analogues in the seeds of Plantago and Sesamum species.

History
* EC 2.4.1.167 created 1989

References
* Hopf et al. Planteose synthesis in seeds of Sesamum indicum L. Z Pflanzenphysiol 114:485-492 (1984)
